ModelSEED model template for Gram-negative bacteria, version 7. Each reaction is followed by the functional roles that bring it into a model.

NADH + O2 + H+ + p-Cymene => H2O + NAD + p-Cumic alcohol (rxn03578; conditional)
NAD + p-Cumic alcohol <=> NADH + H+ + Cuminaldehyde (rxn03547; gapfilling)
H2O + NAD + Cuminaldehyde <=> NADH + 2 H+ + p-Cumate (rxn03550; conditional)
NADH + O2 + H+ + p-Cumate => NAD + cis-2,3-Dihydroxy-2,3-dihydro-p-cumate (rxn03561; conditional)
NAD + cis-2,3-Dihydroxy-2,3-dihydro-p-cumate <=> NADH + H+ + 2,3-Dihydroxy-p-cumate (rxn03555; conditional)
O2 + 2,3-Dihydroxy-p-cumate => H+ + 2-Hydroxy-3-carboxy-6-oxo-7-methylocta-2,4-dienoate (rxn03562; gapfilling)
H+ + 2-Hydroxy-3-carboxy-6-oxo-7-methylocta-2,4-dienoate => CO2 + 2-Hydroxy-6-oxo-7-methylocta-2,4-dienoate (rxn03678; conditional)
H2O + 2-Hydroxy-6-oxo-7-methylocta-2,4-dienoate <=> H+ + Oxopent-4-enoate + Isobutyrate (rxn03665; conditional)
NADH + O2 + H+ + p-Xylene => H2O + NAD + 4-Tolylcarbinol (rxn03600; conditional)
NAD + 4-Tolylcarbinol <=> NADH + H+ + p-Tolualdehyde (rxn03594; conditional)
H2O + NADP + p-Tolualdehyde <=> NADPH + 2 H+ + Toluate (rxn03601; conditional)
NADH + O2 + H+ + Toluate => NAD + 4-Methylcyclohexa-3,5-diene-1,2-cis-diol-1-carboxylic acid (rxn03602; conditional)
NAD + 4-Methylcyclohexa-3,5-diene-1,2-cis-diol-1-carboxylic acid => NADH + CO2 + 4-Methylcatechol (rxn03604; conditional)
O2 + 4-Methylcatechol => H+ + 2-Hydroxy-5-methyl-cis,cis-muconic semialdehyde (rxn03607; conditional)
H2O + NAD + 2-Hydroxy-5-methyl-cis,cis-muconic semialdehyde <=> NADH + 2 H+ + 2-Hydroxy-5-methyl-cis,cis-muconate (rxn03654; conditional)
2-Hydroxy-5-methyl-cis,cis-muconate <=> 2-Oxo-5-methyl-cis-muconate (rxn03690; conditional)
H+ + 2-Oxo-5-methyl-cis-muconate => CO2 + 2-Hydroxy-cis-hex-2,4-dienoate (rxn03675; conditional)
H2O + 2-Hydroxy-cis-hex-2,4-dienoate <=> 4-Hydroxy-2-oxohexanoate (rxn04095; conditional)
Pyruvate + Propanal <=> 4-Hydroxy-2-oxohexanoate (rxn03610; conditional)
NADH + O2 + H+ + o-Xylene => H2O + NAD + 2-Methylbenzyl alcohol (rxn03742; conditional)
NAD + 2-Methylbenzyl alcohol <=> NADH + H+ + o-Tolualdehyde (rxn03650; conditional)
H2O + NADP + o-Tolualdehyde <=> NADPH + 2 H+ + o-Toluate (rxn03934; conditional)
NADH + O2 + H+ + o-Toluate => NAD + 1,2-Dihydroxy-6-methylcyclohexa-3,5-dienecarboxylate (rxn03728; conditional)
NAD + 1,2-Dihydroxy-6-methylcyclohexa-3,5-dienecarboxylate => NADH + CO2 + 3-Methylcatechol (rxn03625; conditional)
O2 + 3-Methylcatechol => H+ + 2-Hydroxy-6-oxo-hept-2,4-dienoate (rxn02861; conditional)
Acetate + H+ + Oxopent-4-enoate <=> H2O + 2-Hydroxy-6-oxo-hept-2,4-dienoate (rxn03486; conditional)
NADH + O2 + H+ + m-Xylene => H2O + NAD + 3-methylbenzylalcohol (rxn03743; conditional)
NAD + 3-methylbenzylalcohol <=> NADH + H+ + m-Tolualdehyde (rxn03649; conditional)
H2O + NADP + m-Tolualdehyde <=> NADPH + 2 H+ + m-toluate (rxn03935; conditional)
NADH + O2 + H+ + m-toluate => NAD + 1,2-Dihydroxy-3-methylcyclohexa-3,5-dienecarboxylate (rxn03936; conditional)
NAD + 1,2-Dihydroxy-3-methylcyclohexa-3,5-dienecarboxylate => NADH + CO2 + 3-Methylcatechol (rxn03620; conditional)
NADPH + O2 + H+ + Toluate => NADP + 4-Methylcyclohexa-3,5-diene-1,2-cis-diol-1-carboxylic acid (rxn03603; conditional)
NADP + 4-Methylcyclohexa-3,5-diene-1,2-cis-diol-1-carboxylic acid => NADPH + CO2 + 4-Methylcatechol (rxn03605; conditional)
H2O + 2-Hydroxy-5-methyl-cis,cis-muconic semialdehyde <=> Formate + H+ + 2-Hydroxy-cis-hex-2,4-dienoate (rxn04096; conditional)

These steps belong to the pathway Xylene degradation.